Pathway figure: A molecular regulatory hypothesis of the dmc
Paper: The miRNA–mRNA Networks Involving Abnormal Energy and Hormone Metabolisms Restrict Tillering in a Wheat Mutant dmc. Junhang An, et al. Int J Mol Sci. 2019 Sep;20(18):4586. PMC6770018, F12

Caption: A molecular regulatory hypothesis of the dmc. Red: up-regulated; green: down-regulated compared to WT. Lower photosynthesis from the leaves produces fewer energy substances for transport to tiller nodes (). Differentially expressed miRNAs regulated their target genes in the carbohydrate metabolism pathway and resulted in lower sugar content in tiller nodes ( and ). Differentially expressed miRNAs also regulate transcription factor genes such as SPL, GRF, and plant hormone metabolism genes, such as ARF and A-ARR (). Transcription factors, in turn, regulate other metabolisms such as carbohydrate and plant hormone metabolism pathways. In the end, the key substances that guarantee normal wheat tillering are in significant deficit, such as plant hormones IAA and ZA, soluble sugars, and proteins. These are the major factors restraining tillering in dmc.
